Methylglyoxal degradation in Idiomarina loihiensis (strain ATCC BAA-735 / DSM 15497 / L2-TR)

Class: Secondary metabolite metabolism

Sub-pathway: (R)-lactate from methylglyoxal
Step 2 of 2: Hydroxyacylglutathione hydrolase, gene gloB (IL1697), UniProt Q5QZL0, EC 3.1.2.6
  an S-(2-hydroxyacyl)glutathione + H2O = a 2-hydroxy carboxylate + glutathione + H(+) [RHEA:21864]
  Cofactors: Zn(2+)
  Function: Thiolesterase that catalyzes the hydrolysis of S-D-lactoyl-glutathione to form glutathione and D-lactic acid.
  Evidence for the pathway: by sequence model
